PAN3 (Homo sapiens): relations recorded in Comparative Toxicogenomics Database

PAN3 is affected by FR900359 [PMID 37730182]; aristolochic acid A [PMID 33212167]; arsenite(3-) [PMID 25446091]; benzo[a]pyrene diol epoxide I [PMID 19150397]; benzo[e]pyrene [PMID 30157460]; butanal [PMID 26079696]; caffeine [PMID 35688186]; diazinon [PMID 22964155]; hydrogen peroxide [PMID 18951874]; irinotecan [PMID 18927307]; methapyrilene [PMID 30157460]; ozone [PMID 35430440]; pentanal [PMID 26079696]; sunitinib [PMID 31533062]; theophylline [PMID 18951874]; valproic acid [PMID 23179753, 25979313].